A compound

Properties:
- Formula: C12H10O5
- Exact mass: 234.0528
- Mol weight: 234.20

Reactions:
- this compound + H2O <=> Salicylate + 2-Hydroxy-2,4-pentadienoate (R05360, EC 3.7.1.-)
- 2,2',3-Trihydroxybiphenyl + Oxygen <=> this compound (R05411, EC 1.13.11.-)

Pathways:
- Dioxin degradation (map00621)
- Metabolic pathways (map01100)
- Microbial metabolism in diverse environments (map01120)
- Degradation of aromatic compounds (map01220)

The compound described above: 2-Hydroxy-6-oxo-6-(2-hydroxyphenyl)-hexa-2,4-dienoate
KEGG compound C07731

Cross-references:
- PubChem: 9933
- ChEBI: 1135 36538
- J-GLOBAL: J2.548.883K
